Pathway figure: Macroautophagy and mitophagy
Paper: Crosstalks between inflammasome and autophagy in cancer. Chaeuk Chung, et al. J Hematol Oncol. 2020;13:100. PMC7376907, F1
Candidate Homo sapiens genes, from OCR of the figure and alias matching: MTOR, ATG13, ATG101, OPTN, UVRAG, ATG5

Caption: Overview of macroautophagy and mitophagy. Autophagy has dual roles in cancer, depending on the disease stage and tumor microenvironment. A summary of macroautophagy (autophagy) and mitophagy is shown. Autophagy can be divided into three steps: initiation, elongation, and maturation. In each step, several key players participate in the formation of phagophore (initiation), autophagosome elongation, and maturation (fusion of autophagosomes and lysosomes). In mitophagy, dysfunctional mitochondria are recognized by Parkin-dependent or Parkin-independent pathways. Ubiquitin, ubiquitin-binding proteins, and autophagy receptors, such as p62, NBR1, NDP52, and OPTN, are involved in the Parkin/PINK1-dependent mitophagy activation. In the Parkin-independent mitophagy pathway, several mitophagy receptors (Nix/BNIP3L, BNIP3, FUNDC1, BCL2L13, and FKBP8) direct damaged mitochondria to the LC3-mediated autophagy machinery
